Organism: Methanobacterium formicicum

Sub-pathway: pyruvate from D-glyceraldehyde 3-phosphate
Step 1 of 5: Glyceraldehyde-3-phosphate dehydrogenase, gene gap, UniProt P19315, EC 1.2.1.59
  D-glyceraldehyde 3-phosphate + phosphate + NADP(+) = (2R)-3-phospho-glyceroyl phosphate + NADPH + H(+) [RHEA:10296]
  D-glyceraldehyde 3-phosphate + phosphate + NAD(+) = (2R)-3-phospho-glyceroyl phosphate + NADH + H(+) [RHEA:10300]
  Location: Cytoplasm

Pathway: glycolysis (carbohydrate degradation) in Methanobacterium formicicum.
